ACHE (Homo sapiens): relations recorded in Comparative Toxicogenomics Database
Gene-to-gene relations here were derived automatically, often by joining two papers through a shared chemical. They need not mean that one gene acts on the other.

ACHE catalyses a step that follows the step catalysed by BCHE [PMID 30080993]; CES1 [PMID 8930175, 9311626, 30080993]; CES2 [PMID 8930175, 30080993].
ACHE catalyses a step that precedes the step catalysed by ABCB1 [PMID 23748253, 30080993]; AGT [PMID 16003179, 23688862]; BCHE [PMID 30080993]; CES2 [PMID 8930175, 9169443, 30080993]; LPL [PMID 15910848, 23688862]; PPARD [PMID 23688862, 29289645]; SCARB1 [PMID 17533223, 21291703, 23688862]; UGT1A1 [PMID 12920162, 30080993]; UGT1A10 [PMID 12920162, 30080993]; UGT1A3 [PMID 12920162, 30080993]; UGT1A6 [PMID 12920162, 30080993]; UGT1A8 [PMID 12920162, 30080993]; UGT1A9 [PMID 12920162, 30080993]; UGT2B7 [PMID 11186130, 12756209, 12920162, 15286053, 15611481, 23748253 and 1 more].
ACHE changes the state of APOA1 [PMID 23688862]; APP; ARL6IP5 [PMID 21600884, 30080993]; BCL2 [PMID 20190558, 30080993]; BECN1 [PMID 20190558, 30080993]; BID [PMID 11590188, 19070643, 20972769, 23688862, 30080993]; CASP3 [PMID 17542780, 19292871, 20338155, 30080993]; CCL8 [PMID 20564181, 30080993]; CES1 [PMID 9311626, 30080993]; CHRM1 [PMID 9224827, 9495826, 10069518, 10101037, 10860942, 22240983 and 2 more]; CHRM2 [PMID 9224827, 10069518, 10101037, 22240983, 22542756]; CHRM3 [PMID 9224827, 9495826, 10069518, 10101037, 12435818, 22240983 and 1 more]; CHRM4 [PMID 9224827, 9495826, 10069518, 10101037, 16709648, 22240983 and 1 more]; CHRNA1 [PMID 16931985, 22240983, 22461452, 22542756]; CHRNA10 [PMID 18602458, 22240983, 22542756]; CHRNA2 [PMID 9454827, 22240983, 22542756]; CHRNA3 [PMID 7891159, 9454827, 15885267, 16931985, 22240983, 22542756 and 1 more]; CHRNA4 [PMID 9454827, 11517245, 12604691, 14645658, 15733544, 15885267 and 9 more]; CHRNA7 [PMID 12626641, 19287501, 22240983, 22542756]; CHRNA9 [PMID 18602458, 22240983, 22542756]; CHRNB1 [PMID 16931985, 22240983, 22461452, 22542756]; CHRNB2 [PMID 7891159, 11517245, 12604691, 14645658, 15733544, 15885267 and 9 more]; CHRNB4 [PMID 7891159, 9454827, 16931985, 22240983, 22542756, 34628512]; CHRND [PMID 16931985, 22240983, 22461452, 22542756]; CHRNE [PMID 16931985, 22240983, 22461452, 22542756].
ACHE changes the state of CHRNG [PMID 22240983, 22461452, 22542756]; CSF2 [PMID 9606035, 22240983, 22542756]; CYCS [PMID 19292871, 30080993]; FGF2 [PMID 20564181, 30080993]; GHRL [PMID 15256494, 15998659, 17289852, 18396350, 19280057, 23688862]; IL6 [PMID 20564181, 30080993]; LDLR [PMID 6322751, 10395027, 23688862]; NOX1 [PMID 20832062, 23688862]; OPRD1 [PMID 21600884, 30080993]; OPRM1 [PMID 226904, 2557556, 3011487, 3015659, 6131355, 8968362 and 8 more]; PPY [PMID 15998659, 23688862]; PTK2 [PMID 10534122, 11590188, 19070643, 19292871, 20338155, 20600172 and 3 more]; PYY [PMID 15998659, 23688862]; TLR4 [PMID 20178837, 30080993].
ACHE controls consumption of 6-Acetylmorphine [PMID 30080993]; acetylcholine [PMID 3075, 1517212, 1748670, 1909249, 11053835, 11283752 and 5 more]; butyrylthiocholine [PMID 22407886]; carbachol [PMID 20493829]; codeine [PMID 30080993]; heroin [PMID 30080993]; organophosphorus compound [PMID 22209767]; quaternary ammonium salt [PMID 20493829]; remdesivir [PMID 34774545].
ACHE controls production of 6-Acetylmorphine [PMID 30080993]; acetylcholine [PMID 22240983, 22542756]; morphine [PMID 30080993]; triglyceride [PMID 23688862].
ACHE has its expression controlled by APOE; GSK3B [PMID 22944069, 33930485]; PICART1 [PMID 33656867]; PPARA [PMID 19710929]; SOD2 [PMID 31175926]; TGFB1 [PMID 30165855].
ACHE has its state changed by ALB [PMID 34506764]; CYP2B6 [PMID 17702992, 18423506, 20709133, 22281205]; CYP3A4 [PMID 17702992, 18423506, 20709133]; GSK3B [PMID 22944069]; SLC22A2 [PMID 15669026, 16006492]; SLC22A6 [PMID 15669026, 16006492]; SLC22A7 [PMID 15669026, 16006492]; SLC22A8 [PMID 15319347, 15669026, 16006492, 16291876].
ACHE is affected by (25S)-5beta-spirostan-3beta-ol; (R,R,R)-alpha-tocopherol [PMID 34506764]; (S)-colchicine [PMID 33617922]; 17beta-estradiol [PMID 20106945, 30165855, 31614463, 32622090]; 2,3,5,6,7,8-hexahydro-1H-cyclopenta[b]quinolin-9-amine [PMID 9228650]; 2,3,7,8-tetrachlorodibenzodioxine [PMID 23426015, 33387578]; 2,4,6-tribromophenol [PMID 14599456]; 3,4-dihydroxybenzaldehyde [PMID 29665407, 29732668]; 3,5,6-trichloro-2-pyridinol [PMID 21224175, 23220036]; 3-(3-ethyl-1-methyl-3-azepanyl)phenol [PMID 8961166, 33844597]; 4,4'-sulfonyldiphenol [PMID 29079494]; 4-amino-5-bromo-N-[2-(diethylamino)ethyl]-2-methoxybenzamide [PMID 33844597]; 9-aminoacridine [PMID 33844597]; Atropine [PMID 21787676, 23047022]; BKM120 [PMID 36139627]; Bensulide [PMID 21251949, 30625376, 33720374]; Bromophos-ethyl [PMID 33844597]; CGP 52608 [PMID 28238834]; CH-223191 [PMID 23426015]; Carbophenothion [PMID 33844597]; Chebulinic acid [PMID 14769215]; Crotoxyphos [PMID 4859365]; Cryptotanshinone; DDT [PMID 31521043]; Dialifor [PMID 33844597].
ACHE is affected by EC 3.1.1.7 (acetylcholinesterase) inhibitor [PMID 20167211, 22922115]; Eperisone hydrochloride [PMID 33844597]; Ethyl 4-methoxycinnamate; Ethylenethiourea [PMID 21251949]; Flavonoids analog [PMID 37167442]; Galantamine [PMID 12721372, 14535624, 16914529, 18571635, 18573242, 19345205 and 7 more]; Glucose [PMID 22898132, 26163454]; HLo7 [PMID 8783813, 18555982, 19761810, 20096273, 20385200, 25451328 and 1 more]; Isazofos [PMID 21251949, 33844597]; Kokusaginine; L-ascorbic acid [PMID 26163454]; L-glutamic acid [PMID 33617922]; Licochalcone B [PMID 33647349]; Mercury [PMID 10798623]; Mipafox [PMID 7713347, 9268605, 9515941, 16766477, 24395470, 25743373]; Muscarine [PMID 23047022]; N(alpha)-methyl-L-tryptophan [PMID 31054353]; N,N-diethyl-m-toluamide [PMID 21354413]; N-Nitrosopyrrolidine [PMID 32234424]; N-[[4-[2-(dimethylamino)ethoxy]phenyl]methyl]-3,4-dimethoxybenzamide [PMID 25522658]; N-benzyloxycarbonyl-L-leucyl-L-leucyl-L-leucinal [PMID 22944069]; N-methyl-4-phenylpyridinium [PMID 30529163]; O-methyleugenol [PMID 32234424]; Paraoxon-methyl [PMID 10871426, 12478623, 17265452, 18644713, 18761328, 18804659 and 7 more]; Pirimiphos-ethyl [PMID 33844597].
ACHE is affected by Pyridostigmine bromide [PMID 11248143, 15683842, 16914529, 20144889, 21354413, 21414391 and 4 more]; Ranitidine [PMID 16193528]; Resveratrol [PMID 23557933]; S-(1,2-dichlorovinyl)-L-cysteine [PMID 35811015]; Soman [PMID 1609424, 6724209, 16167315, 16914529, 16915560, 18547554 and 31 more]; Tellimagrandin I [PMID 14757314]; Thiazolidines analog [PMID 28544359]; Tiapamil [PMID 16036766, 16193528]; VX nerve agent [PMID 1609424, 12415428, 14631503, 16167316, 16914529, 16915560 and 42 more]; acetaldehyde [PMID 8292740, 17888594]; acetaldehyde oxime [PMID 22960624]; acetic acid [4-[2-(dimethylamino)ethoxy]-2-methyl-5-propan-2-ylphenyl] ester [PMID 33844597]; acetylcholine [PMID 31247192]; alachlor [PMID 16998629]; aldicarb [PMID 8134223, 10871426, 14644616, 16256972, 21237238, 21251949 and 4 more]; all-trans-retinoic acid [PMID 14599456]; ambenonium chloride [PMID 33844597]; amide [PMID 28544359]; amisulpride [PMID 33844597]; amodiaquine [PMID 29614332]; aspartame [PMID 16129618, 17580119, 17673349]; azamethiphos [PMID 17615116, 21251949, 33844597]; azelastine [PMID 33844597]; azinphos-ethyl [PMID 33844597]; azinphos-methyl [PMID 8658539, 15041264, 21251949, 22205996, 26790371].
ACHE is affected by bambuterol [PMID 18582854]; bendiocarb [PMID 1909249, 14644616, 21251949]; benfuracarb [PMID 33844597]; benzo[a]pyrene [PMID 20106945, 22052664, 27901495]; berberine [PMID 26297990, 31194956, 33844597]; bis(2-chloroethyl) sulfide [PMID 17229443]; bisphenol A [PMID 28582417, 29079494, 30238673, 32172062, 32428650, 32701268 and 2 more]; bisphenol F [PMID 29079494]; cadmium dichloride [PMID 11281253, 15304303, 37336463]; carbachol [PMID 23047022]; carbamate ester [PMID 22989775]; carbaryl [PMID 1586462, 1833318, 2511899, 4859365, 7713347, 8561923 and 21 more]; carbofuran [PMID 7966439, 10918524, 11023689, 15261450, 16257038, 16461013 and 14 more]; carbosulfan [PMID 3710030, 16402316, 16461013, 16753212, 33844597]; carnosine [PMID 32745495]; chlorfenvinfos [PMID 1855619, 2340983, 6933967, 8783813, 16201202, 17615116 and 2 more]; chlorhexidine [PMID 33844597]; chlorite [PMID 27478981]; chlorpromazine [PMID 4859365]; chlorpyrifos [PMID 10681099, 11405414, 11534899, 15178118, 15207377, 15342957 and 69 more]; choline [PMID 17980356]; cholinesterase reactivator [PMID 22960624, 22975155, 23073172, 23111374]; cisplatin [PMID 27392435]; copper(II) chloride [PMID 32745495]; copper(II) sulfate [PMID 19549813].
ACHE is affected by coumaphos [PMID 10509429, 21251949, 30625376, 33844597]; curcumin [PMID 36924976]; cyclosporin A [PMID 20106945]; deltamethrin [PMID 12191869]; demeton-S-methyl [PMID 16766477, 21238577]; dequalinium [PMID 33400519]; diacetylmonoxime [PMID 22960624, 22975155]; diazinon [PMID 1855619, 8658539, 10509429, 15683842, 16207942, 16293993 and 25 more]; diazoxon [PMID 10871426, 16978018, 17018647, 21972196, 25562544, 30978295 and 3 more]; dichlorvos [PMID 89824, 119426, 235931, 473212, 475593, 744539 and 103 more]; dicrotophos [PMID 8783813, 18569613, 21237238, 21251949, 30625376, 33720374]; dihydroactinidiolide [PMID 33617922]; diisopropyl fluorophosphate [PMID 1276991, 1609424, 1909249, 3215484, 7150809, 7234437 and 25 more]; dimethoate [PMID 3247000, 15033006, 15779760, 16112538, 16112789, 16257584 and 11 more]; dioxygen [PMID 26516004]; dithionite(2-) [PMID 33617922]; donepezil hydrochloride [PMID 9228650, 9671090, 12589378, 12721372, 14535624, 15135892 and 9 more]; doxorubicin [PMID 29803840, 30031762]; dyclonine [PMID 33844597]; edrophonium [PMID 1909249, 25522658, 32795450]; ethanol [PMID 17888594, 23422878, 28427893, 30844427, 33314588]; ethoprophos [PMID 21251949, 30625376, 33720374, 33844597]; fenamiphos [PMID 17382909, 21237238, 21251949, 33720374]; fenthion [PMID 1855619, 14976351, 21251949, 24497177]; folic acid [PMID 16375580].
ACHE is affected by fullerene [PMID 20888407]; glucoside [PMID 20227398]; heptenophos [PMID 8783813, 15679473]; hexachlorophene [PMID 33844597]; homocysteine [PMID 16375580]; huperzine A [PMID 9671090, 15135892, 15652380, 15956816, 16914529, 17309523 and 6 more]; hydrazinecarbothioamide [PMID 29131470]; hypochlorous acid [PMID 12414318, 36924976]; imipramine [PMID 25522658]; insecticide [PMID 23625910]; isocarbophos [PMID 24752505, 33844597]; lead(0) [PMID 28903495]; leptophos [PMID 33844597]; lipopolysaccharide [PMID 22292052, 35811015]; lithium chloride [PMID 22944069]; malaoxon [PMID 597376, 4859365, 8783813, 9268605, 9515941, 17615116 and 10 more]; malathion [PMID 4859365, 11534899, 15683842, 17364237, 17590326, 18617161 and 13 more]; methamidophos [PMID 1781739, 2238437, 3240095, 7059283, 8783813, 11048668 and 28 more]; methanol [PMID 16129618, 17580119, 17673349]; methomyl [PMID 1909249, 8134223, 9397501, 9442915, 9890446, 16461013 and 7 more]; methotrexate [PMID 24449571]; methylene blue [PMID 33844597]; metoclopramide [PMID 12518340, 15052610, 16193528]; mevinphos [PMID 4859365, 8783813, 18569613, 21237238, 21251949]; monocrotophos [PMID 8783813, 15679473, 15793557, 17590326, 18569613, 19730754 and 6 more].
ACHE is affected by naled [PMID 21251949, 30625376, 33720374]; neostigmine [PMID 623676, 1909249, 15683842, 19105816, 29174112, 30088833 and 1 more]; omethoate [PMID 8783813, 11985885, 12144698, 15793557, 18070496, 18569613 and 2 more]; organophosphorus compound [PMID 16807370, 17098105, 19793545, 20096273, 20105433, 20156430 and 4 more]; orlistat [PMID 33844597]; oxamyl [PMID 10871426, 19449386, 19934164, 21237238, 21251949, 27132127]; oxime [PMID 18344198, 18501341, 18501885, 18547553, 20105433, 21504785 and 3 more]; pancuronium [PMID 24157926, 25522658]; paraoxon [PMID 1609424, 1909249, 2444671, 4859365, 8134223, 8783813 and 58 more]; parathion [PMID 1512808, 4859365, 7150809, 10473783, 10581123, 10681099 and 18 more]; parathion-methyl [PMID 1455421, 1512808, 1586462, 1801511, 2241428, 2511899 and 33 more]; pesticide [PMID 15922524, 16807370, 16824336, 20412789, 21948870, 23557688 and 4 more]; phenthoate [PMID 31362050]; phorate [PMID 30625376, 33720374]; phosalone [PMID 33844597]; phosmet [PMID 10509429, 30625376, 33720374]; phosphamidon [PMID 1833318, 4859365, 8783813, 10509429, 18569613, 21237238]; phoxim [PMID 15793557, 33497710, 33844597]; physostigmine [PMID 4859365, 10826201, 11740913, 14644616, 15683842, 15811534 and 13 more]; piperidine [PMID 17681794]; pirimicarb [PMID 12210959, 18602378, 33037899]; pirimiphos-methyl [PMID 8658539, 21251949, 23666323]; pirinixic acid [PMID 19710929]; poly(ethylene glycol) [PMID 22414384]; potassium dichromate [PMID 29665407].
ACHE is affected by pralidoxime [PMID 1494302, 3421541, 8134223, 8783813, 10681099, 15669039 and 42 more]; profenofos [PMID 16978018, 21251949, 27988393, 30625376, 33651127]; propidium [PMID 25522658]; propoxur [PMID 11129708, 14644616, 19934164, 21251949, 21268698, 23962483]; pyrazophos [PMID 33844597]; pyrimidines [PMID 18585370]; quinalphos [PMID 32270456, 33844597]; raloxifene hydrochloride [PMID 33844597]; rapacuronium [PMID 33844597]; rhodamine 6G [PMID 33844597]; rivastigmine [PMID 15135892, 18571635, 19345205, 22023459, 30088833, 30431690 and 3 more]; sarin [PMID 1609424, 12415428, 14631503, 15888665, 16021679, 16025528 and 63 more]; scopolamine [PMID 15301936, 20673844, 20694781, 20871768, 26408985, 27717698 and 3 more]; silibinin [PMID 22052664]; sodium arsenite [PMID 3437937, 18809455, 21440049, 21839772, 28589171, 29361514 and 4 more]; sodium nitrite [PMID 12414318, 26231821]; sotorasib [PMID 36139627]; staurosporine [PMID 20338155]; sulfonamide [PMID 29975450]; tacrine [PMID 2606156, 9228650, 9671090, 12589378, 15990178, 18571635 and 13 more]; tebupirimfos [PMID 30625376, 33844597]; terbufos [PMID 30625376, 33720374, 33844597]; testosterone [PMID 33359661]; tetrachlorohydroquinone [PMID 30905860]; tetrachlorvinphos [PMID 30625376].
ACHE is affected by thiacloprid [PMID 21251949]; thiodicarb [PMID 16461013, 21251949]; thioflavine T [PMID 20493829, 27297626]; thiosemicarbazone [PMID 22542756]; tilorone [PMID 33400519, 33844597]; tolonium chloride [PMID 33844597]; toluene [PMID 26717081]; trametinib [PMID 36139627]; triazoles [PMID 29131470]; triazophos [PMID 27988393, 33844597]; tribufos [PMID 21251949, 30625376, 33844597]; trichlorfon [PMID 235931, 1852719, 4656609, 4859365, 8783813, 9268605 and 22 more]; trichloroacetaldehyde [PMID 8292740]; valproic acid [PMID 19101580, 29154799].
ACHE is in a complex with RORA.